# hhat, hedgehog acyltransferase (Danio rerio)

Lipid-related gene in the LIPID MAPS Proteome Database (LMP012069). Gene ID 560334. UniProt A8WG41.

GO component: integral component of membrane (IEA)
Domains: Membrane bound O-acyl transferase, MBOAT